Reaction: GlcNAc-beta1->3Gal (MNXM164801) + 4-nitrophenyl beta-D-glucoside (MNXM731468) = GlcNAc-beta1->3Gal-beta1->4Glc-beta-pNP (MNXM167806) + H2O (WATER)
Not balanced or not checked.
Compounds:
- GlcNAc-beta1->3Gal (MNXM164801; sabiorkM:25352)
- 4-nitrophenyl beta-D-glucoside (MNXM731468; chebi:90259), C12H15NO8, charge 0, SMILES O=[N+]([O-])C1=CC=C(O[C@@H]2O[C@H](CO)[C@@H](O)[C@H](O)[C@H]2O)C=C1
- GlcNAc-beta1->3Gal-beta1->4Glc-beta-pNP (MNXM167806; sabiorkM:25353)
- H2O (WATER; mnx:WATER), H2O, charge 0, SMILES [H]O[H]

The same reaction in each source database:
- SABIO-RK: H2O + GlcNAc-beta1->3Gal-beta1->4Glc-beta-pNP = p-Nitrophenyl-beta-D-glucoside + GlcNAc-beta1->3Gal

Names: keratan-sulfate endo-1,4-beta-galactosidase
EC numbers: 3.2.1.103 (keratan-sulfate endo-1,4-beta-galactosidase)
Source identifiers: SABIO-RK 10414
MetaNetX MNXR144318
